Reactions of EC class 1.5.98 outside named pathways (BKMS-react)

- coenzyme F420:methanophenazine dehydrogenase (EC 1.5.98.3): reduced coenzyme F420 + 2 oxidized ferredoxin = oxidized coenzyme F420 + 2 reduced ferredoxin + 2 H+
   note: natural substrates, generic, protein
   ids: MetaCyc RXN-15038; BRENDA BR50823